AMP biosynthesis via salvage pathway in Pseudomonas putida (strain ATCC 700007 / DSM 6899 / JCM 31910 / BCRC 17059 / LMG 24140 / F1)

Class: Purine metabolism

Sub-pathway: AMP from ADP
Step 1 of 1: Adenylate kinase, gene adk (Pput_4216), UniProt A5W880, EC 2.7.4.3
  AMP + ATP = 2 ADP [RHEA:12973]
  Location: Cytoplasm
  Evidence for the pathway: by sequence model

Sub-pathway: AMP from adenine
Step 1 of 1: Adenine phosphoribosyltransferase, gene apt (Pput_1602), UniProt A5W0U8, EC 2.4.2.7
  AMP + diphosphate = 5-phospho-alpha-D-ribose 1-diphosphate + adenine [RHEA:16609]
  Location: Cytoplasm
  Evidence for the pathway: by sequence model
